Ortholog: collagen type XVIII alpha
KEGG ortholog K06823
Symbol: COL18A

Pathways:
* Protein digestion and absorption (map04974)

Diseases:
* Vitreoretinal degeneration (H00805)
* Knobloch syndrome (H02074)
* Glaucoma (H02877)

Functional classification:
* KEGG Orthology (KO) > Brite Hierarchies > Protein families: signaling and cellular processes > Exosome
* KEGG Orthology (KO) > Brite Hierarchies > Protein families: signaling and cellular processes > Proteoglycans
* KEGG Orthology (KO) > Brite Hierarchies > Protein families: signaling and cellular processes > Glycosaminoglycan binding proteins
* Exosome > Exosomal proteins > Exosomal proteins of other body fluids (saliva and urine)
* Proteoglycans > Extracellular matrix (ECM) proteoglycans > Basement membrane proteoglycans
* Glycosaminoglycan binding proteins > Heparan sulfate / Heparin > Extracellular matrix molecules

Genes in model organisms:
* Homo sapiens (human): COL18A1
* Mus musculus (house mouse): Col18a1
* Drosophila melanogaster (fruit fly): Mp
* Rattus norvegicus (rat): Col18a1
* Danio rerio (zebrafish): col18a1b, col18a1a

Cross-references:
* GO: 0030020

References:
* van Horssen J et al. Collagen XVIII: a novel heparan sulfate proteoglycan associated with vascular amyloid depositions and senile plaques in Alzheimer's disease brains. Brain Pathol 12:456-62 (2002) doi:10.1111/j.1750-3639.2002.tb00462.x
